Category: Ataxia
Organism: Homo sapiens
Source: DisGeNet, disease

Members (15):
1. ABCB7, ARCN1, ATP7A, CACNA1A, CACNA2D2, CACNB4, CP, EGR3, GABRA1, GABRA4, HCN1, NPC1, SCN8A, SLC2A1, UROC1